ZDB-PUB-180315-3 fignl1 and axon guidance
GO-CAM causal activity model. Organism: Danio rerio.
Gene products: fignl1

Activities:
1. activity of fignl1 [mutant phenotype: PMID 29535193]
   is causally upstream of or within step 2 (microtubule cytoskeleton organization) [mutant phenotype: PMID 29535193]

2. microtubule cytoskeleton organization
   part of: motor neuron axon guidance [PMID 29535193]
Other statements:
- fignl1
- microtubule cytoskeleton organization
- molecular_function
- motor neuron axon guidance